Tetrahydrobiopterin metabolism in Acinetobacter baumannii AB0057
Subsystem of Curated model of A. baumannii AB0057 (BioModels MODEL2406250011), a genome-scale metabolic model of Acinetobacter baumannii AB0057. It holds 3 reactions and 3 genes.

1. 6,7-dihydropteridine reductase (DHPR), EC 1.5.1.34
   6,7-dihydrobiopterin + proton + Nicotinamide adenine dinucleotide - reduced → Nicotinamide adenine dinucleotide + 5,6,7,8-tetrahydrobiopterin  (cytoplasm)
   Genes: g.1744.peg.1377 or g.1744.peg.2987

2. GTP cyclohydrolase I (GTPCI), EC 3.5.4.16
   GTP + Water → 7,8-dihydroneopterin 3-triphosphate(4-) + Formate + proton  (cytoplasm)
   Genes: 480119.5.peg.2696

3. NADPH:6,7-dihydropteridine oxidoreductase Folate biosynthesis EC:1.5.1.34 (r0398)
   6,7-dihydrobiopterin + proton + Nicotinamide adenine dinucleotide phosphate - reduced → Nicotinamide adenine dinucleotide phosphate + 5,6,7,8-tetrahydrobiopterin  (cytoplasm)
   Genes: g.1744.peg.1377 or g.1744.peg.2987

Genes: g.1744.peg.1377, g.1744.peg.2987, 480119.5.peg.2696